Cuedc1: innate immunity interactions
Curated in InnateDB. Organism: Mus musculus.

Tal1 interacts with Cuedc1 (physical association; Cuedc1 dna). chromatin immunoprecipitation assay, hematopoietic progenitor cell, hematopoietic cell line, PMID 19346495